ezogabine
organism not stated, Comparative Toxicogenomics Database, MeSH C101866

Ezogabine results in decreased sumoylation of protein:
- KCNQ2, KCNQ3 (PMID 34509475)

Interactions in context:
- ezogabine inhibits the reaction [KCNQ2 protein binds to CALM1 protein] (PMID 34509475)
- ezogabine inhibits the reaction [KCNQ3 protein binds to CALM1 protein] (PMID 34509475)

Effects on cell and tissue processes:
- ezogabine results in increased positive regulation of voltage-gated potassium channel activity (PMID 32209366)
